Relations of Saccharomyces cerevisiae taurine in KEGG, through Pathway Commons
The pairs below are inferred automatically from reactions and complexes. Any citations are for those, not for the pair itself.

taurine is used to produce 5-Glutamyl-taurine; peptide.